C20819 <=> 2,3-Dihydrothienamycin
KEGG reaction R10739

Equation:
C20819 <=> 2,3-Dihydrothienamycin

Compounds:
  C20819 (C20819, C11H18N2O3S)
  2,3-Dihydrothienamycin (C20820, C11H18N2O4S)

Substrate-product pairs:
  C20819 / 2,3-Dihydrothienamycin (RC01525)

Pathways:
  Carbapenem biosynthesis (map00332)
  Biosynthesis of secondary metabolites (map01110)

Comment:
  proposed pathway
  enzyme not yet characterized

References:
  Rodriguez M et al. Mutational analysis of the thienamycin biosynthetic gene cluster from Streptomyces cattleya. Antimicrob Agents Chemother 55:1638-49 (2011) PMID:21263049
